# CDC42
Type: protein
Organism: Homo sapiens
Identifier: P60953
Protein name: Cell division control protein 42 homolog

Targets:
CDC42 up-regulates the activity of MAPK14 (indirect). PMID 21902831
CDC42 up-regulates the activity of NFATC1 (indirect). PMID 18976935
CDC42 up-regulates the activity of BAIAP2 by binding. PMID 11696321
CDC42 up-regulates the activity of CDC42BPA by binding. PMID 9418861
CDC42 up-regulates the activity of PAK (protein family) by binding. PMID 8107774
CDC42 up-regulates the activity of PAK1 by binding. PMID 8107774
CDC42 up-regulates the activity of PAK2 by binding. PMID 8107774
CDC42 up-regulates the activity of WAS by binding. PMID 27871158
CDC42 up-regulates the activity of WASL by binding. PMID 10219243
CDC42 down-regulates GSK3B by binding. PMID 14657655
CDC42 up-regulates USP6 by relocalization. PMID 12612085